A lipid-related gene of Homo sapiens (LIPID MAPS Proteome Database).

EC Number: 6.2.1.1
Summary: This gene encodes a cytosolic enzyme that catalyzes the activation of acetate for use in lipid synthesis and energy generation. The protein acts as a monomer and produces acetyl-CoA from acetate in a reaction that requires ATP. Expression of this gene is regulated by sterol regulatory element-binding proteins, transcription factors that activate genes required for the synthesis of cholesterol and unsaturated fatty acids. Alternative splicing results in multiple transcript variants. [provided by RefSeq, Jul 2009]
Catalytic Activity: ATP + acetate + CoA = AMP + diphosphate + acetyl-CoA.
Similarity: Belongs to the ATP-dependent AMP-binding enzyme family.
KEGG pathways: Carbon metabolism; Glycolysis / Gluconeogenesis
BioCyc pathways: acetate conversion to acetyl-CoA
GO function: AMP binding (IEA); ATP binding (IEA); acetate-CoA ligase activity (IEA)
GO process: acetyl-CoA biosynthetic process from acetate (IEA)
Domains: AMP-binding enzyme C-terminal domain; AMP-binding, conserved site; AMP-dependent synthetase/ligase; Acetate-CoA ligase

Together, these records describe ACSS2, acyl-CoA synthetase short-chain family member 2 (Homo sapiens).